# C22967
KEGG compound C22967
Also called: GPI-anchor biosynthesis intermediate 5

## Properties
  Formula: C47H86N4O46P4(R1)(R2)

## Reactions
  C22966 + H2O <=> C22967 + Unsaturated fatty acid (R13395, EC 3.1.1.-)
  C22967 + Cerotoyl-CoA <=> C22968 + CoA (R13397)

## Pathways
  Glycosylphosphatidylinositol (GPI)-anchor biosynthesis (map00563)
  Metabolic pathways (map01100)

## Comment
  Generic compound in reaction hierarchy
  R1 = fatty acyl
  R2 = protein
  Same as: G13353

## Cross-references
  PubChem: 503268970
